# Arf-GAP with Rho-GAP domain, ANK repeat and PH domain-containing protein 2
KEGG ortholog K18440
Symbol: ARAP2

[Pathways]
Endocytosis (map04144)

[Functional classification]
KEGG Orthology (KO) > Brite Hierarchies > Protein families: genetic information processing > Membrane trafficking
Membrane trafficking > Endocytosis > Arf GTPases and associated proteins > Arf associated proteins
Membrane trafficking > Endosome - Golgi transport > Arf GTPases and associated proteins > Arf GTPase associated proteins
Membrane trafficking > Others > Rho GTPase associated proteins > Rho GTPase-activating proteins

[Genes in model organisms]
Homo sapiens (human): ARAP2
Mus musculus (house mouse): Arap2
Rattus norvegicus (rat): Arap2
Danio rerio (zebrafish): arap2

[References]
Chen PW et al. ARAP2 signals through Arf6 and Rac1 to control focal adhesion morphology. J Biol Chem 288:5849-60 (2013) doi:10.1074/jbc.M112.415778
